host glycan degradation locus of Bacteroides thetaiotaomicron (PUL0357)
============================================================

Experimentally studied polysaccharide utilization locus (dbCAN-PUL).
Substrate: host glycan
Direction: degradation
Organism: Bacteroides thetaiotaomicron
Genome: AE015928.1, 1061861-1068345
Loci: BT_0865-BT_0867
Evidence: microarray
PMID: 16968696
CAZyme families: CBM32
Paper: Functional genomic and metabolic studies of the adaptations of a prominent adult human gut symbiont, Bacteroides thetaiotaomicron, to the suckling period. 16968696, J Biol Chem. 2006 Nov 24;281(47):36269-79. doi: 10.1074/jbc.M606509200. Epub 2006 Sep 12.

The adult human gut microbiota is dominated by two divisions of Bacteria, the Bacteroidetes and the Firmicutes. Assembly of this community begins at birth through processes that remain largely undefined. In this report, we examine the adaptations of Bacteroides thetaiotaomicron, a prominent member of the adult distal intestinal microbiota, during the suckling and weaning periods. Germ-free NMRI mice were colonized at birth from their gnotobiotic mothers, who harbored this anaerobic Gram-negative saccharolytic bacterium. B. thetaiotaomicron was then harvested from the ceca of these hosts during the suckling period (postnatal day 17) and after weaning (postnatal day 30). Whole genome transcriptional profiles were obtained at these two time points using custom B. thetaiotaomicron GeneChips. Transcriptome-based in silico reconstructions of bacterial metabolism and gas chromatography-mass spectrometry and biochemical assays of carbohydrate utilization in vivo indicated that in the suckling gut B. thetaiotaomicron prefers host-derived polysaccharides, as well as mono- and oligosaccharides present in mother's milk. After weaning, B. thetaiotaomicron expands its metabolism to exploit abundant, plant-derived dietary polysaccharides. The bacterium's responses to postnatal alterations in its nutrient landscape involve expression of gene clusters encoding environmental sensors, outer membrane proteins involved in binding and import of glycans, and glycoside hydrolases. These expression changes are interpreted in light of a phylogenetic analysis that revealed unique expansions of related polysaccharide utilization loci in three human alimentary tract-associated Bacteroidetes, expansions that likely reflect the evolutionary adaptations of these species to different nutrient niches.

Genes in order:

BT_0865, 1-1323 (-): CAZyme, CBM32
BT_0866, 1354-3252 (-): SusD homolog
BT_0867, 3273-6485 (-): transporter, TC 1.B.14.6.1